Pathway: L-methionine biosynthesis via de novo pathway
Organism: Xanthomonas campestris pv. campestris (strain ATCC 33913 / DSM 3586 / NCPPB 528 / LMG 568 / P 25)

Class: Amino-acid biosynthesis

Sub-pathway: O-succinyl-L-homoserine from L-homoserine
Step 1 of 1: Homoserine O-succinyltransferase, gene metXS (XCC2857), UniProt Q8P6V8, EC 2.3.1.46
  L-homoserine + succinyl-CoA = O-succinyl-L-homoserine + CoA [RHEA:22008] PMID:28581482
  Location: Cytoplasm
  Function: Transfers a succinyl group from succinyl-CoA to L-homoserine, forming succinyl-L-homoserine.
  Evidence for the pathway: by sequence model
